MNXR199651: reaction in the MetaNetX namespace

Reaction: a soluble holo-[acyl-carrier protein] (MNXM1089870) + leinamycin biosynthesis intermediate 2 (MNXM1562951) + H(+) (MNXM1) = leinamycin biosynthesis intermediate 1 (MNXM1562950) + a propanoyl-[acp] (MNXM166823) + H2O (WATER)
Mass and charge balanced.
Compounds:
- a soluble holo-[acyl-carrier protein] (MNXM1089870; metacycM:holo-ACP), C14H25N3O8PS*2, charge -1, SMILES [*]N[C@@H](COP(=O)([O-])OCC(C)(C)[C@@H](O)C(=O)NCCC(=O)NCCS)C([*])=O
- leinamycin biosynthesis intermediate 2 (MNXM1562951; metacycM:LNM-biosynthesis-intermediate-2), C36H52N5O13PS2*2, charge -2, SMILES [*]N[C@@H](COP(=O)([O-])OCC(C)(C)[C@@H](O)C(=O)NCCC(=O)NCCSC(=O)CC(O)(CC/C(C)=C/CC(=O)/C=C/C=C\C1=CSC([C@H](C)N)=N1)[C@@H](C)C(=O)[O-])C([*])=O
- H(+) (MNXM1; mnx:PROTON), H, charge 1, SMILES [H+]
- leinamycin biosynthesis intermediate 1 (MNXM1562950; metacycM:LNM-biosynthesis-intermediate-1), C33H47N5O11PS2*2, charge -1, SMILES [*]N[C@@H](COP(=O)([O-])OCC(C)(C)[C@@H](O)C(=O)NCCC(=O)NCCSC(=O)CC(=O)CC/C(C)=C/CC(=O)/C=C/C=C\C1=CSC([C@H](C)N)=N1)C([*])=O
- a propanoyl-[acp] (MNXM166823; metacycM:Propanoyl-ACP), C17H29N3O9PS*2, charge -1, SMILES [*]N[C@@H](COP(=O)([O-])OCC(C)(C)[C@@H](O)C(=O)NCCC(=O)NCCSC(=O)CC)C([*])=O
- H2O (WATER; mnx:WATER), H2O, charge 0, SMILES [H]O[H]

The same reaction in each source database:
- MetaCyc RXN-22925: a propanoyl-[acp] + leinamycin biosynthesis intermediate 1 + H2O => leinamycin biosynthesis intermediate 2 + a soluble holo-[acyl-carrier protein] + H+
